References for The Channel-forming Polytheonamide B (Polytheonamide B) Family (TC 1.D.33)

Ducho, C. (2010). Convergence leads to success: total synthesis of the complex nonribosomal peptide polytheonamide B. Angew Chem Int Ed Engl 49: 5034-5036. 20572229
Hamada, T., S. Matsunaga, G. Yano, and N. Fusetani. (2005). Polytheonamides A and B, highly cytotoxic, linear polypeptides with unprecedented structural features, from the marine sponge, Theonella swinhoei. J. Am. Chem. Soc. 127: 110-118. 15631460
Hamada, T., S. Matsunaga, M. Fujiwara, K. Fujita, H. Hirota, R. Schmucki, P. G√ľntert, and N. Fusetani. (2010). Solution structure of polytheonamide B, a highly cytotoxic nonribosomal polypeptide from marine sponge. J. Am. Chem. Soc. 132: 12941-12945. 20795624
Inoue, M. (2011). Total synthesis and functional analysis of non-ribosomal peptides. Chem Rec 11: 284-294. 21905205
Inoue, M., N. Shinohara, S. Tanabe, T. Takahashi, K. Okura, H. Itoh, Y. Mizoguchi, M. Iida, N. Lee, and S. Matsuoka. (2010). Total synthesis of the large non-ribosomal peptide polytheonamide B. Nat Chem 2: 280-285. 21124508
Itoh, H., S. Matsuoka, M. Kreir, and M. Inoue. (2012). Design, synthesis and functional analysis of dansylated polytheonamide mimic: an artificial peptide ion channel. J. Am. Chem. Soc. 134: 14011-14018. 22861006
Iwamoto, M., H. Shimizu, I. Muramatsu, and S. Oiki. (2010). A cytotoxic peptide from a marine sponge exhibits ion channel activity through vectorial-insertion into the membrane. FEBS Lett. 584: 3995-3999. 20699099
Matsuoka, S., N. Shinohara, T. Takahashi, M. Iida, and M. Inoue. (2011). Functional analysis of synthetic substructures of polytheonamide B: a transmembrane channel-forming peptide. Angew Chem Int Ed Engl 50: 4879-4883. 21520376
Oiki, S., I. Muramatsu, S. Matsunaga, and N. Fusetani. (1997). [A channel-forming peptide toxin: polytheonamide from marine sponge (Theonella swinhoei)]. Nihon Yakurigaku Zasshi 110Suppl1: 195P-198P. 9503431
Shinohara, N., H. Itoh, S. Matsuoka, and M. Inoue. (2012). Selective modification of the N-terminal structure of polytheonamide B significantly changes its cytotoxicity and activity as an ion channel. ChemMedChem 7: 1770-1773. 22489077